ncr-1, Protein NCR-1 (Caenorhabditis elegans)
=============================================

Lipid-related gene in the LIPID MAPS Proteome Database (LMP008034). Gene ID 180719. UniProt Q19127.

Synonyms: CELE_F02E8.6
Disruption Phenotype: Both ncr-1 single mutant and ncr-1 and ncr-2 double mutants exhibit slow embryonic and larval development, and hyperactive egg-laying behavior (egg-laying constitutive (egl-c) phenotype). Ncr-1 and ncr-2 double mutants inappropriately and transiently form dauer larvae under favorable conditions (dauer- constitutive (daf-c) phenotype).
Function: Involved in the uptake or utilization of cholesterol. Ncr-1 and ncr-2 act redundantly to prevent dauer larva formation under favorable growth conditions, and are required for the normal functioning of ADF, ASI and ASG neurons.
Similarity: Belongs to the patched family.
Similarity: Contains 1 SSD (sterol-sensing) domain.
Subcellular Location: Membrane; Multi-pass membrane protein.
GO function: hedgehog receptor activity (IEA)
GO process: cholesterol homeostasis (IMP); cholesterol transport (IMP); dauer larval development (IGI); positive regulation of growth rate (IMP); regulation of oviposition (IMP)
GO component: integral component of membrane (IEA); late endosome (ISS); lysosome (ISS)
Domains: Patched; Sterol-sensing domain